Curated chemical-gene interactions, Comparative Toxicogenomics Database
Organism: Mus musculus

The compound results in decreased expression of mRNA:
- Tslp (PMID 35717073)

Interactions in context:
- the compound inhibits the reaction [TNF protein results in increased expression of TSLP mRNA] (PMID 35717073)
- the compound inhibits the reaction [Lipopolysaccharides results in increased expression of TSLP mRNA] (PMID 35717073)
- the compound inhibits the reaction [Lipopolysaccharides results in increased expression of TSLP protein] (PMID 35717073)
- the compound inhibits the reaction [Tetradecanoylphorbol Acetate results in increased expression of TSLP protein] (PMID 35717073)
- the compound results in decreased secretion of and results in decreased expression of TSLP protein (PMID 35717073)

Compound: FK3453 (MeSH C561949)
